AIM29 (SGD:S000001782)
GO-CAM causal activity model. Organism: Saccharomyces cerevisiae S288C.

Annotated activities:
- AIM29 acts in protein folding (input TEF1; input TEF2) [PMID 37597513]
- AIM29 has protein folding chaperone; input TEF1; input TEF2 [PMID 37597513]
- AIM29 has protein-folding chaperone binding; input ZPR1 [PMID 37597513]
Other statements:
- AIM29 (located in cytoplasm) [PMID 11914276]